valine decarboxylase
EC 4.1.1.14
Class: Lyases > Carbon-carbon lyases > Carboxy-lyases
Systematic name: L-valine carboxy-lyase (2-methylpropanamine-forming)
Also called: leucine decarboxylase; L-valine carboxy-lyase

## Reaction
L-valine = 2-methylpropanamine + CO2

## Reactions in KEGG
L-Valine <=> 2-Methylpropanamine + CO2 (R01437)

## Substrates
L-valine

## Products
2-methylpropanamine; CO2

## Comment
A pyridoxal-phosphate protein. Also acts on L-leucine.

## History
EC 4.1.1.14 created 1961

## References
SUTTON CR and KING HK. Inhibition of leucine decarboxylase by thiol-binding reagents. Arch Biochem Biophys 96:360-70 (1962) PMID:13918558
